Ca2+/Calcineurin/NFAT signalling pathway in osteoblastogenesis
The role of Ca2+/Calcineurin/NFAT signalling pathway in osteoblastogenesis. Ranyue Ren, et al. Cell Prolif. 2021 Nov;54(11):e13122. PMC8560623, F1

Concise schematic diagram of Ca2+/CaN/NFAT signalling pathway involved in the process of osteoblast differentiation. The combination of Wnt and the N‐terminal of Frizzled causes the activation of PLCγ and increases the level of IP3, which in turn activates the IP3 receptor to promote the release of Ca2+ from ER into the cytoplasm, and activates CaN by CaM to promote the nuclear translocation of NFAT. CaSR activates PLCγ in response to an increase in the extracellular Ca2+ concentration to cause an elevation in the intracellular Ca2+ concentration. In addition, the storage depletion of Ca2+ in ER can also lead to Ca2+ influx through Orai1/STIM1. L‐VGCC and NCX all regulate Ca2+ influx, which further results in the activation of the Ca2+/CaN/NFAT signalling pathway. NFAT and Osterix form transcription complexes, which in turn, trigger the transcription of osteoblast‐related genes
